D-erythrose-4-phosphate dehydrogenase (gene EPD, UniProt Q5PJI5, HMDBP12967); also called E4PDH

Organism: Salmonella enterica subsp. enterica serovar Paratyphi A str. ATCC 9150
EC: 1.2.1.72
Specific function: Catalyzes the NAD-dependent conversion of D-erythrose 4-phosphate to 4-phosphoerythronate.
Domains: Gp_dh_C (PF02800), Gp_dh_N (PF00044)

Pathways:
Biosynthesis of cofactors (map01240); pyridoxine 5'-phosphate biosynthesis; Vitamin B6 metabolism (map00750)

Associated metabolites:
D-Erythrose

Gene Ontology:
Biological process: glucose metabolic process; pyridoxal phosphate biosynthetic process; pyridoxine biosynthetic process
Cellular component: cytoplasm
Molecular function: NAD binding; NADP binding; erythrose-4-phosphate dehydrogenase activity

References:
PMID 15531882